Ctu1 (MGI:MGI:2385277)
Organism: Mus musculus
Type: Gene Ontology causal activity model

Other statements:
- Ctu1 (located in mitochondrion) [high throughput direct assay: PMID 18614015]